imeglimin
Rattus norvegicus, Comparative Toxicogenomics Database, MeSH C575881

Interactions in context:
- CD38 protein affects the susceptibility to imeglimin (PMID 33606677)
- imeglimin promotes the reaction [Glucose results in increased secretion of INS1 protein] (PMID 33606677)
- imeglimin promotes the reaction [Glucose results in increased expression of NAMPT mRNA] (PMID 33606677)

Effects on cell and tissue processes:
- [[imeglimin co-treated with Glucose] results in increased NAD salvage] which results in increased abundance of NAD, in Islets of Langerhans, Cells, Cultured (PMID 33606677)
- tannic acid inhibits the reaction [[[imeglimin co-treated with Glucose] results in increased NAD salvage] which results in increased abundance of NAD], in Islets of Langerhans, Cells, Cultured (PMID 33606677)
- CD38 protein affects the reaction [imeglimin promotes the reaction [Glucose results in increased positive regulation of insulin secretion involved in cellular response to glucose stimulus]], in Islets of Langerhans, Cells, Cultured (PMID 33606677)
- imeglimin promotes the reaction [Glucose results in increased positive regulation of insulin secretion involved in cellular response to glucose stimulus], in Islets of Langerhans, Cells, Cultured (PMID 33606677)
- Niacinamide promotes the reaction [imeglimin promotes the reaction [Glucose results in increased positive regulation of insulin secretion involved in cellular response to glucose stimulus]], in Islets of Langerhans, Cells, Cultured (PMID 33606677)
- Ryanodine inhibits the reaction [imeglimin promotes the reaction [Glucose results in increased positive regulation of insulin secretion involved in cellular response to glucose stimulus]], in Islets of Langerhans, Cells, Cultured (PMID 33606677)
- imeglimin promotes the reaction [[Glucose results in increased release of sequestered calcium ion into cytosol] which affects the abundance of Calcium], in Islets of Langerhans, Cells, Cultured (PMID 33606677)
